wnt5a
Organism: Xenopus tropicalis

Receptors in cell-cell communication lists:
1. app: listed by ConnectomeDB2025; inferred from the human pair; PMID 34515635
2. fzd1: listed by ConnectomeDB2025; inferred from the human pair; PMID 25605717
3. fzd2: listed by ConnectomeDB2025; inferred from the human pair; PMID 19910923, 25605717, 9389482
4. fzd3: listed by ConnectomeDB2025; inferred from the human pair; PMID 39174501
5. fzd4: listed by ConnectomeDB2025; PMID 10990458, 25605717, 27458145, 28546512
6. fzd5: listed by ConnectomeDB2025; inferred from the human pair; PMID 11092808, 25605717, 35295855, 37014927, 9054360
7. fzd6: listed by ConnectomeDB2025; inferred from the human pair; PMID 21665003, 24873871, 39174501
8. fzd7 (Frizzled-7): listed by ConnectomeDB2025; PMID 10990458, 25605717
9. fzd8: listed by ConnectomeDB2025; inferred from the human pair; PMID 20093360, 25605717
10. fzd9: listed by ConnectomeDB2025; inferred from the human pair; PMID 27402827
11. iqgap3: listed by ConnectomeDB2025; inferred from the human pair; PMID 31098409
12. lrp5: listed by ConnectomeDB2025; inferred from the human pair; PMID 35295855
13. lrp6: listed by ConnectomeDB2025; PMID 19056682
14. mcam: listed by ConnectomeDB2025; inferred from the human pair; PMID 24335906
15. ptk7: listed by ConnectomeDB2025; PMID 26499793
16. ror1: listed by ConnectomeDB2025; inferred from the human pair; PMID 18287027
17. ror2: listed by ConnectomeDB2025; inferred from the human pair; PMID 12839624, 16602827, 38780011, 39229119
18. ryk: listed by ConnectomeDB2025; inferred from the human pair; PMID 16723543, 29930766, 33178184
19. tlr2: listed by ConnectomeDB2025; inferred from the human pair; PMID 31098409
20. tmem67: listed by ConnectomeDB2025; inferred from the human pair; PMID 26035863
21. vangl2 (Vang-like protein 2): listed by ConnectomeDB2025; inferred from the human pair; PMID 21316585